Phosphatidylinositol 3,4,5-trisphosphate 3-phosphatase and dual-specificity protein phosphatase PTEN (gene PTEN, UniProt P60484, HMDBP01570, locus 10q23.3); also called Mutated in multiple advanced cancers 1, Phosphatase and tensin homolog

Organism: Homo sapiens
EC: 3.1.3.16, 3.1.3.48, 3.1.3.67, 3.1.3.-
Location: Nucleus; Nucleus; Cytoplasm; PML body
General function: Involved in magnesium ion binding
Specific function: Tumor suppressor. Acts as a dual-specificity protein phosphatase, dephosphorylating tyrosine-, serine- and threonine-phosphorylated proteins. Also acts as a lipid phosphatase, removing the phosphate in the D3 position of the inositol ring from phosphatidylinositol 3,4,5-trisphosphate, phosphatidylinositol 3,4-diphosphate, phosphatidylinositol 3-phosphate and inositol 1,3,4,5-tetrakisphosphate with order of substrate preference in vitro PtdIns(3,4,5)P3 > PtdIns(3,4)P2 > PtdIns3P > Ins(1,3,4,5)P4. The lipid phosphatase activity is critical for its tumor suppressor function. Antagonizes the PI3K-AKT/PKB signaling pathway by dephosphorylating phosphoinositides and thereby modulating cell cycle progression and cell survival. The unphosphorylated form cooperates with AIP1 to suppress AKT1 activation. Dephosphorylates tyrosine-phosphorylated focal adhesion kinase and inhibits cell migration and integrin-mediated cell spreading and focal adhesion formation. Plays a role as a key modulator of the AKT-mTOR signaling pathway controlling the tempo of the process of newborn neurons integration during adult neurogenesis, including correct neuron positioning, dendritic development and synapse formation. May be a negative regulator of insulin signaling and glucose metabolism in adipose tissue. The nuclear monoubiquitinated form possesses greater apoptotic potential, whereas the cytoplasmic nonubiquitinated form induces less tumor suppressive ability.
Domains: DSPc (PF00782), PTEN_C2 (PF10409)

Reactions
Phosphatidylinositol 3,4,5-trisphosphate + Water = phosphatidylinositol 4,5-bisphosphate + Phosphate (experimental data)
A phosphoprotein + Water = a protein + Phosphate (experimental data)
Protein tyrosine phosphate + Water = protein tyrosine + Phosphate (experimental data)
Phosphatidylinositol-3,4,5-trisphosphate + Water = 1-Phosphatidyl-D-myo-inositol 4,5-bisphosphate + Phosphate (experimental data; R04513)

Associated metabolites
Phosphatidylinositol-3,4,5-trisphosphate; PI(16:0/16:0); PI(16:0/16:1(9Z)); PI(16:0/16:2(9Z,12Z)); PI(16:0/18:0); PI(16:0/18:1(11Z)); PI(16:0/18:1(9Z)); PI(16:0/18:2(9Z,12Z)); PI(16:0/20:0); PI(16:0/20:2(11Z,14Z)); PI(16:0/20:3(5Z,8Z,11Z)); PI(16:0/20:3(8Z,11Z,14Z)); PI(16:0/20:4(5Z,8Z,11Z,14Z)); PI(16:0/20:4(8Z,11Z,14Z,17Z)); PI(16:0/22:2(13Z,16Z)); PI(16:0/22:3(10Z,13Z,16Z)); PI(16:0/22:4(10Z,13Z,16Z,19Z)); PI(16:0/22:4(7Z,10Z,13Z,16Z)); PI(16:0/22:5(4Z,7Z,10Z,13Z,16Z)); PI(16:0/22:5(7Z,10Z,13Z,16Z,19Z)); PI(16:1(9Z)/16:0); PI(16:1(9Z)/16:1(9Z)); PI(16:1(9Z)/18:0); PI(16:1(9Z)/18:1(11Z)); PI(16:1(9Z)/18:1(9Z)); PI(16:2(9Z,12Z)/16:0); PI(16:2(9Z,12Z)/18:0); PI(16:2(9Z,12Z)/22:3(10Z,13Z,16Z)); PI(18:0/16:0); PI(18:0/16:1(9Z)); PI(18:0/16:2(9Z,12Z)); PI(18:0/18:0); PI(18:0/18:2(9Z,12Z)); PI(18:0/18:3(6Z,9Z,12Z)); PI(18:0/18:3(9Z,12Z,15Z)); PI(18:0/20:2(11Z,14Z)); PI(18:0/20:3(5Z,8Z,11Z)); PI(18:0/20:3(8Z,11Z,14Z)); PI(18:0/20:4(5Z,8Z,11Z,14Z)); PI(18:0/20:4(8Z,11Z,14Z,17Z)); PI(18:0/22:4(10Z,13Z,16Z,19Z)); PI(18:0/22:4(7Z,10Z,13Z,16Z)); PI(18:0/22:5(4Z,7Z,10Z,13Z,16Z)); PI(18:0/22:5(7Z,10Z,13Z,16Z,19Z)); PI(18:0/22:6(4Z,7Z,10Z,13Z,16Z,19Z)); PI(18:1(11Z)/16:0); PI(18:1(11Z)/16:1(9Z)); PI(18:1(11Z)/18:1(11Z)); PI(18:1(11Z)/18:1(9Z)); PI(18:1(11Z)/18:2(9Z,12Z)); PI(18:1(11Z)/18:3(6Z,9Z,12Z)); PI(18:1(11Z)/18:3(9Z,12Z,15Z)); PI(18:1(11Z)/20:1(11Z)); PI(18:1(11Z)/20:3(5Z,8Z,11Z)); PI(18:1(11Z)/20:3(8Z,11Z,14Z)); PI(18:1(11Z)/20:4(5Z,8Z,11Z,14Z)); PI(18:1(11Z)/20:4(8Z,11Z,14Z,17Z)); PI(18:1(9Z)/16:0); PI(18:1(9Z)/16:1(9Z)); PI(18:1(9Z)/18:1(11Z)); PI(18:1(9Z)/18:1(9Z)); PI(18:1(9Z)/18:2(9Z,12Z)); PI(18:1(9Z)/18:3(6Z,9Z,12Z)); PI(18:1(9Z)/18:3(9Z,12Z,15Z)); PI(18:1(9Z)/20:1(11Z)); PI(18:1(9Z)/20:3(5Z,8Z,11Z)); PI(18:1(9Z)/20:3(8Z,11Z,14Z)); PI(18:1(9Z)/20:4(5Z,8Z,11Z,14Z)); PI(18:1(9Z)/20:4(8Z,11Z,14Z,17Z)); PI(18:2(9Z,12Z)/16:0); PI(18:2(9Z,12Z)/18:0); PI(18:2(9Z,12Z)/18:1(11Z)); PI(18:2(9Z,12Z)/18:1(9Z)); PI(18:2(9Z,12Z)/18:2(9Z,12Z)); PI(18:2(9Z,12Z)/20:0); PI(18:2(9Z,12Z)/20:1(11Z)); PI(18:2(9Z,12Z)/20:2(11Z,14Z)); PI(18:2(9Z,12Z)/20:3(5Z,8Z,11Z)); PI(18:2(9Z,12Z)/20:3(8Z,11Z,14Z)); PI(18:2(9Z,12Z)/22:2(13Z,16Z)); PI(18:2(9Z,12Z)/22:3(10Z,13Z,16Z)); PI(18:3(6Z,9Z,12Z)/18:0); PI(18:3(6Z,9Z,12Z)/18:1(11Z)); PI(18:3(6Z,9Z,12Z)/18:1(9Z)); PI(18:3(6Z,9Z,12Z)/22:3(10Z,13Z,16Z)); PI(18:3(9Z,12Z,15Z)/18:0); PI(18:3(9Z,12Z,15Z)/18:1(11Z)); PI(18:3(9Z,12Z,15Z)/18:1(9Z)); PI(18:3(9Z,12Z,15Z)/22:3(10Z,13Z,16Z)); PI(20:0/16:0); PI(20:0/18:2(9Z,12Z)); PI(20:0/20:3(8Z,11Z,14Z)); PI(20:0/20:4(5Z,8Z,11Z,14Z)); PI(20:1(11Z)/18:1(11Z)); PI(20:1(11Z)/18:1(9Z)); PI(20:1(11Z)/18:2(9Z,12Z)); PI(20:1(11Z)/20:4(5Z,8Z,11Z,14Z)); PI(20:1(11Z)/20:4(8Z,11Z,14Z,17Z)); PI(20:2(11Z,14Z)/16:0); PI(20:2(11Z,14Z)/18:0); PI(20:2(11Z,14Z)/18:2(9Z,12Z)); PI(20:2(11Z,14Z)/20:2(11Z,14Z)); PI(20:3(5Z,8Z,11Z)/16:0); PI(20:3(5Z,8Z,11Z)/18:0); PI(20:3(5Z,8Z,11Z)/18:1(11Z)); PI(20:3(5Z,8Z,11Z)/18:1(9Z)); PI(20:3(5Z,8Z,11Z)/18:2(9Z,12Z)); PI(20:3(5Z,8Z,11Z)/20:3(5Z,8Z,11Z)); PI(20:3(5Z,8Z,11Z)/20:3(8Z,11Z,14Z)); PI(20:3(8Z,11Z,14Z)/16:0); PI(20:3(8Z,11Z,14Z)/18:0); PI(20:3(8Z,11Z,14Z)/18:1(11Z)); PI(20:3(8Z,11Z,14Z)/18:1(9Z)); PI(20:3(8Z,11Z,14Z)/18:2(9Z,12Z)); PI(20:3(8Z,11Z,14Z)/20:3(5Z,8Z,11Z)); PI(20:3(8Z,11Z,14Z)/20:3(8Z,11Z,14Z)); PI(20:4(5Z,8Z,11Z,14Z)/16:0); PI(20:4(5Z,8Z,11Z,14Z)/18:0); PI(20:4(5Z,8Z,11Z,14Z)/18:1(11Z)); PI(20:4(5Z,8Z,11Z,14Z)/18:1(9Z)); PI(20:4(5Z,8Z,11Z,14Z)/20:0); PI(20:4(5Z,8Z,11Z,14Z)/20:1(11Z)); PI(20:4(8Z,11Z,14Z,17Z)/16:0); PI(20:4(8Z,11Z,14Z,17Z)/18:0); PI(20:4(8Z,11Z,14Z,17Z)/18:1(11Z)); PI(20:4(8Z,11Z,14Z,17Z)/18:1(9Z)); PI(20:4(8Z,11Z,14Z,17Z)/20:0); PI(20:4(8Z,11Z,14Z,17Z)/20:1(11Z)); PI(22:2(13Z,16Z)/16:0); PI(22:2(13Z,16Z)/18:2(9Z,12Z)); PI(22:3(10Z,13Z,16Z)/16:0); PI(22:3(10Z,13Z,16Z)/16:2(9Z,12Z)); PI(22:3(10Z,13Z,16Z)/18:2(9Z,12Z)); PI(22:3(10Z,13Z,16Z)/18:3(6Z,9Z,12Z)); PI(22:3(10Z,13Z,16Z)/18:3(9Z,12Z,15Z)); PI(22:4(10Z,13Z,16Z,19Z)/16:0); PI(22:4(10Z,13Z,16Z,19Z)/18:0); PI(22:4(7Z,10Z,13Z,16Z)/16:0); PI(22:4(7Z,10Z,13Z,16Z)/18:0); PI(22:5(4Z,7Z,10Z,13Z,16Z)/16:0); PI(22:5(4Z,7Z,10Z,13Z,16Z)/18:0); PI(22:5(7Z,10Z,13Z,16Z,19Z)/16:0); PI(22:5(7Z,10Z,13Z,16Z,19Z)/18:0); PI(22:6(4Z,7Z,10Z,13Z,16Z,19Z)/18:0); PIP(16:0/22:4(10Z,13Z,16Z,19Z)); PIP(16:0/18:0); PIP(16:0/18:1(11Z)); PIP[3'](16:0/18:1(9Z)); PIP(16:0/18:2(9Z,12Z)); PIP(16:0/20:1(11Z)); PIP(16:0/20:2(11Z,14Z)); PIP(16:0/20:3(5Z,8Z,11Z)); PIP(16:0/20:3(8Z,11Z,14Z)); PIP(16:0/20:4(5Z,8Z,11Z,14Z)); PIP(16:0/20:4(8Z,11Z,14Z,17Z)); PIP(16:0/22:2(13Z,16Z)); PIP(16:0/22:4(7Z,10Z,13Z,16Z)); PIP(16:0/22:5(4Z,7Z,10Z,13Z,16Z)); PIP(16:0/22:5(7Z,10Z,13Z,16Z,19Z)); PIP(16:1(9Z)/16:1(9Z)); PIP(16:1(9Z)/18:0); PIP(16:1(9Z)/18:1(11Z)); PIP(16:1(9Z)/18:1(9Z)); PIP(16:2(9Z,12Z)/16:0); PIP(16:2(9Z,12Z)/18:0); PIP(16:2(9Z,12Z)/22:3(10Z,13Z,16Z)); PIP(18:0/16:0); PIP(18:0/16:1(9Z)); PIP(18:0/16:2(9Z,12Z)); PIP(18:0/18:1(11Z)); PIP(18:0/18:1(9Z)); PIP(18:0/18:2(9Z,12Z)); PIP(18:0/18:3(6Z,9Z,12Z)); PIP(18:0/18:3(9Z,12Z,15Z)); PIP(18:0/20:3(5Z,8Z,11Z)); PIP(18:0/20:3(8Z,11Z,14Z)); PIP(18:0/20:4(5Z,8Z,11Z,14Z)); PIP(18:0/20:4(8Z,11Z,14Z,17Z)); PIP(18:1(11Z)/16:0); PIP(18:1(11Z)/16:1(9Z)); PIP(18:1(11Z)/18:0); PIP(18:1(11Z)/18:1(11Z)); PIP(18:1(11Z)/18:1(9Z)); PIP(18:1(11Z)/18:2(9Z,12Z)); PIP(18:1(11Z)/18:3(6Z,9Z,12Z)); PIP(18:1(11Z)/20:3(5Z,8Z,11Z)); PIP(18:1(11Z)/20:3(8Z,11Z,14Z)); PIP(18:1(11Z)/20:4(5Z,8Z,11Z,14Z)); PIP(18:1(11Z)/20:4(8Z,11Z,14Z,17Z)); PIP(18:1(15Z)/20:1(11Z)); PIP(18:1(9Z)/16:0); PIP(18:1(9Z)/16:1(9Z)); PIP(18:1(9Z)/18:0); PIP(18:1(9Z)/18:1(11Z)); PIP(18:1(9Z)/18:1(9Z)); PIP(18:1(9Z)/18:2(9Z,12Z)); PIP(18:1(9Z)/20:1(11Z)); PIP(18:1(9Z)/20:3(5Z,8Z,11Z)); PIP(18:1(9Z)/20:3(8Z,11Z,14Z)); PIP(18:1(9Z)/20:4(5Z,8Z,11Z,14Z)); PIP(18:1(9Z)/20:4(8Z,11Z,14Z,17Z)); PIP(18:1(9Z)/18:3(6Z,9Z,12Z)); PIP(18:2(9Z,12Z)/16:0); PIP(18:2(9Z,12Z)/18:0); PIP(18:2(9Z,12Z)/18:1(11Z)); PIP(18:2(9Z,12Z)/18:1(9Z)); PIP(18:2(9Z,12Z)/18:2(9Z,12Z)); PIP(18:2(9Z,12Z)/20:0); PIP(18:2(9Z,12Z)/20:1(11Z)); PIP(18:2(9Z,12Z)/20:2(11Z,14Z)); PIP(18:2(9Z,12Z)/20:3(5Z,8Z,11Z)); PIP(18:2(9Z,12Z)/20:3(8Z,11Z,14Z)); PIP(18:3(6Z,9Z,12Z)/18:0); PIP(18:3(6Z,9Z,12Z)/18:1(11Z)); PIP(18:3(6Z,9Z,12Z)/18:1(9Z)); PIP(18:3(9Z,12Z,15Z)/18:0); PIP(20:0/18:2(9Z,12Z)); PIP(20:1(11Z)/16:0); PIP(20:1(11Z)/18:1(11Z)); PIP(20:1(11Z)/18:1(9Z)); PIP(20:1(11Z)/18:2(9Z,12Z)); PIP(20:2(11Z,14Z)/18:0); PIP(20:2(11Z,14Z)/16:0); PIP(20:2(11Z,14Z)/18:2(9Z,12Z)); PIP(20:3(5Z,8Z,11Z)/16:0); PIP(20:3(5Z,8Z,11Z)/18:0); PIP(20:3(5Z,8Z,11Z)/18:1(11Z)); PIP(20:3(5Z,8Z,11Z)/18:1(9Z)); PIP(20:3(5Z,8Z,11Z)/18:2(9Z,12Z)); PIP(20:3(8Z,11Z,14Z)/16:0); PIP(20:3(8Z,11Z,14Z)/18:0); PIP(20:3(8Z,11Z,14Z)/18:1(11Z)); PIP(20:3(8Z,11Z,14Z)/18:1(9Z)); PIP(20:3(8Z,11Z,14Z)/18:2(9Z,12Z)); PIP(20:4(5Z,8Z,11Z,14Z)/16:0); PIP(20:4(5Z,8Z,11Z,14Z)/18:0); PIP(20:4(5Z,8Z,11Z,14Z)/18:1(11Z)); PIP(20:4(5Z,8Z,11Z,14Z)/18:1(9Z)); PIP(20:4(8Z,11Z,14Z,17Z)/16:0); PIP(20:4(8Z,11Z,14Z,17Z)/18:0); PIP(20:4(8Z,11Z,14Z,17Z)/18:1(11Z)); PIP(20:4(8Z,11Z,14Z,17Z)/18:1(9Z)); PIP(22:2(13Z,16Z)/16:0); PIP(22:3(10Z,13Z,16Z)/16:2(9Z,12Z)); PIP(22:4(10Z,13Z,16Z,19Z)/16:0); PIP(22:4(7Z,10Z,13Z,16Z)/16:0); PIP(22:5(4Z,7Z,10Z,13Z,16Z)/16:0); PIP(22:5(7Z,10Z,13Z,16Z,19Z)/16:0); PIP2(16:0/16:0); PIP2(16:0/16:1(9Z)); PIP2(16:0/16:2(9Z,12Z)); PIP2(16:0/18:0); PIP2(16:0/18:1(11Z)); PIP2(16:0/18:1(9Z)); PIP2(16:0/18:2(9Z,12Z)); PIP2(16:0/20:1(11Z)); PIP2(16:0/20:2(11Z,14Z)); PIP2(16:0/20:3(5Z,8Z,11Z)); PIP2(16:0/20:3(8Z,11Z,14Z)); PIP2(16:0/20:4(5Z,8Z,11Z,14Z)); PIP2(16:0/20:4(8Z,11Z,14Z,17Z)); PIP2(16:0/22:2(13Z,16Z)); PIP2(16:0/22:3(10Z,13Z,16Z)); PIP2(16:0/22:4(10Z,13Z,16Z,19Z)); PIP2(16:0/22:4(7Z,10Z,13Z,16Z)); PIP2(16:0/22:5(4Z,7Z,10Z,13Z,16Z)); PIP2(16:0/22:5(7Z,10Z,13Z,16Z,19Z)); PIP2(16:1(9Z)/16:0); PIP2(16:1(9Z)/16:1(9Z)); PIP2(16:1(9Z)/18:0); PIP2(16:1(9Z)/18:1(11Z)); PIP2(16:1(9Z)/18:1(9Z)); PIP2(16:2(9Z,12Z)/16:0); PIP2(16:2(9Z,12Z)/18:0); PIP2(16:2(9Z,12Z)/22:3(10Z,13Z,16Z)); PIP2(18:0/16:0); PIP2(18:0/16:1(9Z)); PIP2(18:0/16:2(9Z,12Z)); PIP2(18:0/18:1(11Z)); PIP2(18:0/18:1(9Z)); PIP2(18:0/18:2(9Z,12Z)); PIP2(18:0/18:3(6Z,9Z,12Z)); PIP2(18:0/18:3(9Z,12Z,15Z)); PIP2(18:0/20:2(11Z,14Z)); PIP2(18:0/20:3(5Z,8Z,11Z)); PIP2(18:0/20:3(8Z,11Z,14Z)); PIP2(18:0/20:4(5Z,8Z,11Z,14Z)); PIP2(18:0/20:4(8Z,11Z,14Z,17Z)); PIP2(18:1(11Z)/16:0); PIP2(18:1(11Z)/16:1(9Z)); PIP2(18:1(11Z)/18:0); PIP2(18:1(11Z)/18:1(11Z)); PIP2(18:1(11Z)/18:1(9Z)); PIP2(18:1(11Z)/18:2(9Z,12Z)); PIP2(18:1(11Z)/18:3(6Z,9Z,12Z)); PIP2(18:1(11Z)/18:3(9Z,12Z,15Z)); PIP2(18:1(11Z)/20:1(11Z)); PIP2(18:1(11Z)/20:3(5Z,8Z,11Z)); PIP2(18:1(11Z)/20:3(8Z,11Z,14Z)); PIP2(18:1(11Z)/20:4(5Z,8Z,11Z,14Z)); PIP2(18:1(11Z)/20:4(8Z,11Z,14Z,17Z)); PIP2(18:1(9Z)/16:0); PIP2(18:1(9Z)/16:1(9Z)); PIP2(18:1(9Z)/18:0); PIP2(18:1(9Z)/18:1(11Z)); PIP2(18:1(9Z)/18:1(9Z)); PIP2(18:1(9Z)/18:2(9Z,12Z)); PIP2(18:1(9Z)/18:3(6Z,9Z,12Z)); PIP2(18:1(9Z)/18:3(9Z,12Z,15Z)); PIP2(18:1(9Z)/20:1(11Z)); PIP2(18:1(9Z)/20:3(5Z,8Z,11Z)); PIP2(18:1(9Z)/20:3(8Z,11Z,14Z)); PIP2(18:1(9Z)/20:4(5Z,8Z,11Z,14Z)); PIP2(18:1(9Z)/20:4(8Z,11Z,14Z,17Z)); PIP2(18:2(9Z,12Z)/16:0); PIP2(18:2(9Z,12Z)/18:0); PIP2(18:2(9Z,12Z)/18:1(11Z)); PIP2(18:2(9Z,12Z)/18:1(9Z)); PIP2(18:2(9Z,12Z)/18:2(9Z,12Z)); PIP2(18:2(9Z,12Z)/20:0); PIP2(18:2(9Z,12Z)/20:1(11Z)); PIP2(18:2(9Z,12Z)/20:2(11Z,14Z)); PIP2(18:2(9Z,12Z)/20:3(5Z,8Z,11Z)); PIP2(18:2(9Z,12Z)/20:3(8Z,11Z,14Z)); PIP2(18:3(6Z,9Z,12Z)/18:0); PIP2(18:3(6Z,9Z,12Z)/18:1(11Z)); PIP2(18:3(6Z,9Z,12Z)/18:1(9Z)); PIP2(18:3(9Z,12Z,15Z)/18:0); PIP2(18:3(9Z,12Z,15Z)/18:1(11Z)); PIP2(18:3(9Z,12Z,15Z)/18:1(9Z)); PIP2(20:0/18:2(9Z,12Z)); PIP2(20:1(11Z)/16:0); PIP2(20:1(11Z)/18:1(11Z)); PIP2(20:1(11Z)/18:1(9Z)); PIP2(20:1(11Z)/18:2(9Z,12Z)); PIP2(20:2(11Z,14Z)/16:0); PIP2(20:2(11Z,14Z)/18:0); PIP2(20:2(11Z,14Z)/18:2(9Z,12Z)); PIP2(20:3(5Z,8Z,11Z)/16:0); PIP2(20:3(5Z,8Z,11Z)/18:0); PIP2(20:3(5Z,8Z,11Z)/18:1(11Z)); PIP2(20:3(5Z,8Z,11Z)/18:1(9Z)); PIP2(20:3(5Z,8Z,11Z)/18:2(9Z,12Z)); PIP2(20:3(8Z,11Z,14Z)/16:0); PIP2(20:3(8Z,11Z,14Z)/18:0); PIP2(20:3(8Z,11Z,14Z)/18:1(11Z)); PIP2(20:3(8Z,11Z,14Z)/18:1(9Z)); PIP2(20:3(8Z,11Z,14Z)/18:2(9Z,12Z)); PIP2(20:4(5Z,8Z,11Z,14Z)/16:0); PIP2(20:4(5Z,8Z,11Z,14Z)/18:0); PIP2(20:4(5Z,8Z,11Z,14Z)/18:1(11Z)); PIP2(20:4(5Z,8Z,11Z,14Z)/18:1(9Z)); PIP2(20:4(8Z,11Z,14Z,17Z)/16:0); PIP2(20:4(8Z,11Z,14Z,17Z)/18:0); PIP2(20:4(8Z,11Z,14Z,17Z)/18:1(11Z)); PIP2(20:4(8Z,11Z,14Z,17Z)/18:1(9Z)); PIP2(22:2(13Z,16Z)/16:0); PIP2(22:3(10Z,13Z,16Z)/16:0); PIP2(22:3(10Z,13Z,16Z)/16:2(9Z,12Z)); PIP2(22:4(10Z,13Z,16Z,19Z)/16:0); PIP2(22:4(7Z,10Z,13Z,16Z)/16:0); PIP2(22:5(4Z,7Z,10Z,13Z,16Z)/16:0); PIP2(22:5(7Z,10Z,13Z,16Z,19Z)/16:0); PIP3(16:0/16:0); PIP3(16:0/16:1(9Z)); PIP3(16:0/18:1(11Z)); PIP3(16:0/18:1(9Z)); PIP3(18:0/16:1(9Z)); PIP3(18:0/18:1(11Z)); PIP3(18:0/18:1(9Z)); PIP3(18:1(11Z)/18:1(11Z)); PIP3(18:1(11Z)/18:1(9Z)); PIP3(18:1(11Z)/20:3(5Z,8Z,11Z)); PIP3(18:1(11Z)/20:3(8Z,11Z,14Z)); PIP3(18:1(9Z)/18:1(11Z)); PIP3(18:1(9Z)/18:1(9Z)); PIP3(18:1(9Z)/20:3(5Z,8Z,11Z)); PIP3(18:1(9Z)/20:3(8Z,11Z,14Z)); PIP3(18:2(9Z,12Z)/20:1(11Z)); Magnesium; Phosphate; Water; Phosphatidylinositol 3,4,5-trisphosphate; Tempo

Pathways
Endometrial cancer (map05213); Focal adhesion (map04510); Glioma (map05214); Hepatitis B (map05161); Inositol phosphate metabolism (map00562); Joubert syndrome (SMP00582); Melanoma (map05218); mTOR signaling pathway (map04150); p53 signaling pathway (map04115); Phosphatidylinositol Phosphate Metabolism (SMP00463); Phosphatidylinositol signaling system (map04070); PI3K-Akt signaling pathway (map04151); Prostate cancer (map05215); Small cell lung cancer (map05222); Tight junction (map04530)

Gene Ontology
Biological process: negative regulation of cell migration; positive regulation of cell proliferation; cell proliferation; epidermal growth factor receptor signaling pathway; fibroblast growth factor receptor signaling pathway; nerve growth factor receptor signaling pathway; learning or memory; negative regulation of cell proliferation; apoptotic process; heart development; angiogenesis; induction of apoptosis; negative regulation of G1/S transition of mitotic cell cycle; negative regulation of apoptotic process; phosphatidylinositol-mediated signaling; phosphatidylinositol biosynthetic process; canonical Wnt receptor signaling pathway; prostate gland growth; endothelial cell migration; positive regulation of sequence-specific DNA binding transcription factor activity; maternal behavior; social behavior; protein kinase B signaling cascade; negative regulation of organ growth; cell migration; protein stabilization; multicellular organismal response to stress; negative regulation of protein kinase B signaling cascade; phosphatidylinositol dephosphorylation; inositol phosphate dephosphorylation; negative regulation of cell aging; negative regulation of excitatory postsynaptic membrane potential; cardiac muscle tissue development; T cell receptor signaling pathway; activation of mitotic anaphase-promoting complex activity; central nervous system myelin maintenance; central nervous system neuron axonogenesis; dendritic spine morphogenesis; dentate gyrus development; forebrain morphogenesis; locomotor rhythm; long-term synaptic potentiation; male mating behavior; negative regulation of axonogenesis; negative regulation of cell size; negative regulation of cyclin-dependent protein kinase activity involved in G1/S; negative regulation of dendritic spine morphogenesis; negative regulation of epithelial cell proliferation; negative regulation of focal adhesion assembly; negative regulation of myelination; negative regulation of phosphatidylinositol 3-kinase cascade; negative regulation of ribosome biogenesis; negative regulation of synaptic vesicle clustering; neuron-neuron synaptic transmission; positive regulation of excitatory postsynaptic membrane potential; positive regulation of protein ubiquitination involved in ubiquitin-dependent protein catabolic process; postsynaptic density assembly; prepulse inhibition; presynaptic membrane assembly; regulation of B cell apoptotic process; regulation of myeloid cell apoptotic process; rhythmic synaptic transmission; synapse maturation
Cellular component: cytosol; nucleus; neuron projection; PML body; internal side of plasma membrane; myelin sheath adaxonal region; Schmidt-Lanterman incisure
Function: ion binding; cation binding; metal ion binding; hydrolase activity, acting on ester bonds; binding; catalytic activity; hydrolase activity; phosphoric ester hydrolase activity; phosphatase activity; magnesium ion binding; protein binding; phosphoprotein phosphatase activity; protein tyrosine phosphatase activity; inositol or phosphatidylinositol phosphatase activity; protein tyrosine/serine/threonine phosphatase activity; phosphatidylinositol bisphosphate phosphatase activity; phosphatidylinositol-3,4-bisphosphate 3-phosphatase activity; protein domain specific binding; pdz domain binding; phosphatidylinositol trisphosphate phosphatase activity; phosphatidylinositol-3,4,5-trisphosphate 3-phosphatase activity
Molecular function: magnesium ion binding; protein tyrosine phosphatase activity; protein tyrosine/serine/threonine phosphatase activity; protein serine/threonine phosphatase activity; lipid binding; phosphatidylinositol-3-phosphatase activity; inositol-1,3,4,5-tetrakisphosphate 3-phosphatase activity; phosphatidylinositol-3,4,5-trisphosphate 3-phosphatase activity; phosphatidylinositol-3,4-bisphosphate 3-phosphatase activity
Process: metabolic process; biological regulation; regulation of biological process; regulation of metabolic process; regulation of macromolecule metabolic process; regulation of gene expression; cellular metabolic process; small molecule metabolic process; alcohol metabolic process; regulation of cellular process; organophosphate metabolic process; phospholipid metabolic process; phosphorus metabolic process; phosphate metabolic process; dephosphorylation; protein amino acid dephosphorylation; polyol metabolic process; inositol metabolic process; regulation of cell communication; regulation of signal transduction; glycerophospholipid metabolic process; phosphoinositide metabolic process; regulation of cell proliferation; posttranscriptional regulation of gene expression; negative regulation of signal transduction; negative regulation of intracellular protein kinase cascade; negative regulation of protein kinase b signaling cascade; regulation of cell adhesion; regulation of cell-substrate adhesion; regulation of cell-matrix adhesion; negative regulation of cell-matrix adhesion; negative regulation of focal adhesion assembly; phosphoinositide dephosphorylation; inositol phosphate dephosphorylation; regulation of protein stability; regulation of locomotion; regulation of cell motility; regulation of cell migration; negative regulation of cell migration; negative regulation of cell proliferation

References
PMID 14702039, PMID 15489334, PMID 19608861, PMID 20534535, PMID 19345329, PMID 9187108, PMID 9090379, PMID 9072974, PMID 10817502, PMID 9256433, PMID 9593664, PMID 9811831, PMID 9616126, PMID 10468583, PMID 10646847, PMID 10748157, PMID 10760291, PMID 11707428, PMID 12297295, PMID 15951562, PMID 17218260, PMID 18716620, PMID 10555148, PMID 9345101, PMID 9399897, PMID 9331071, PMID 9259288, PMID 9140396, PMID 9241266, PMID 9635567, PMID 9797362, PMID 9600246, PMID 9467011, PMID 9735393, PMID 9832031, PMID 9425889, PMID 9915974, PMID 10051160, PMID 10234502, PMID 10400993, PMID 10866302, PMID 10807691, PMID 10978354, PMID 11230179, PMID 11748304, PMID 11494117, PMID 12085208, PMID 11801303, PMID 12471211, PMID 15805158, PMID 17436248, PMID 16752378